Organism: Escherichia coli O157:H7

Transport:
L-Arabinose: Periplasmic Space => Cytosol; Hydrogen Ion: Periplasmic Space => Cytosol (Active); transporter in Inner Membrane

Function:
Involved in transmembrane transporter activity. Uptake of arabinose across the boundary membrane with the concomitant transport of protons into the cell (symport system).

Enzyme or complex: arabinose:H+ symporter (Arabinose-proton symporter, araE, UniProt P0AE25)